Ligand: fertirelin
Type: peptide

Targets:
GnRH1 receptor [GNRHR] (agonist, full agonist; pKd 9.1-9.1; human; PMID 26398856)
GnRH1 receptor [GNRHR] (agonist, full agonist; pKi 9.0-9.1; human; PMID 26398856)